Reaction: neoisomenthol + NADP(+) = H(+) + (R)-(+)-citronellal + NADPH
Mass and charge balanced.
Compounds:
- neoisomenthol (MNXM12445; chebi:18451), C10H20O, charge 0, SMILES CC(C)[C@H]1CC[C@@H](C)C[C@H]1O
- NADP(+) (MNXM5; chebi:58349), C21H25N7O17P3, charge -3, SMILES NC(=O)C1=CC=C[N+]([C@@H]2O[C@H](COP(=O)([O-])OP(=O)([O-])OC[C@H]3O[C@@H](N4C=NC5=C4N=CN=C5N)[C@H](OP(=O)([O-])[O-])[C@@H]3O)[C@@H](O)[C@H]2O)=C1
- H(+) (MNXM1; mnx:PROTON), H, charge 1, SMILES [H+]
- (R)-(+)-citronellal (MNXM5387; chebi:299), C10H18O, charge 0, SMILES CC(C)=CCC[C@@H](C)CC=O
- NADPH (MNXM738702; chebi:57783), C21H26N7O17P3, charge -4, SMILES NC(=O)C1=CN([C@@H]2O[C@H](COP(=O)([O-])OP(=O)([O-])OC[C@H]3O[C@@H](N4C=NC5=C4N=CN=C5N)[C@H](OP(=O)([O-])[O-])[C@@H]3O)[C@@H](O)[C@H]2O)C=CC1

The same reaction in each source database:
- ModelSEED: NADP + (+)-neoisomenthol = NADPH + H+ + (R)-(+)-Citronellal

Names: alcohol dehydrogenase [NAD(P)+]; ALCOHOL-DEHYDROGENASE-NADP+-RXN.c.metaexp.CPD-12885_CPD-4945_NADP_NADPH; alcohol dehydrogenase [NAD(P)]; alcohol:NAD(P)+ oxidoreductase; aldehyde reductase (NADPH/NADH); retinal reductase; alcohol dehydrogenase [NAD(P)(+)]
EC numbers: 1.1.1.71 (alcohol dehydrogenase [NAD(P)(+)])
Source identifiers: ModelSEED rxn35955
MetaNetX MNXR181290
